MNXR165569: alpha-1,6-mannosyl-glycoprotein 2-beta-N-acetylglucosaminyltransferase

Reaction: N(4)-{beta-D-GlcNAc-(1->2)-alpha-D-Man-(1->3)-[beta-D-GlcNAc-(1->2)-alpha-D-Man-(1->6)]-beta-D-Man-(1->4)-beta-D-GlcNAc-(1->4)-beta-D-GlcNAc}-L-asparaginyl-[protein] + UDP = an N(4)-{beta-D-GlcNAc-(1->2)-alpha-D-Man-(1->3)-[alpha-D-Man-(1->6)]-beta-D-Man-(1->4)-beta-D-GlcNAc-(1->4)-beta-D-GlcNAc}-L-asparaginyl-[protein] + UDP-N-acetyl-alpha-D-glucosamine
Not balanced or not checked.
Compounds:
- N(4)-{beta-D-GlcNAc-(1->2)-alpha-D-Man-(1->3)-[beta-D-GlcNAc-(1->2)-alpha-D-Man-(1->6)]-beta-D-Man-(1->4)-beta-D-GlcNAc-(1->4)-beta-D-GlcNAc}-L-asparaginyl-[protein] (MNXM1090655; rheaG:13526)
- UDP (MNXM1102128; chebi:58223), C9H11N2O12P2, charge -3, SMILES O=C1C=CN([C@@H]2O[C@H](COP(=O)([O-])OP(=O)([O-])[O-])[C@@H](O)[C@H]2O)C(=O)N1
- an N(4)-{beta-D-GlcNAc-(1->2)-alpha-D-Man-(1->3)-[alpha-D-Man-(1->6)]-beta-D-Man-(1->4)-beta-D-GlcNAc-(1->4)-beta-D-GlcNAc}-L-asparaginyl-[protein] (MNXM1090869; rheaG:14369)
- UDP-N-acetyl-alpha-D-glucosamine (MNXM1104529; chebi:57705), C17H25N3O17P2, charge -2, SMILES CC(=O)N[C@H]1[C@@H](OP(=O)([O-])OP(=O)([O-])OC[C@H]2O[C@@H](N3C=CC(=O)NC3=O)[C@H](O)[C@@H]2O)O[C@H](CO)[C@@H](O)[C@@H]1O
EC numbers: 2.4.1.143 (alpha-1,6-mannosyl-glycoprotein 2-beta-N-acetylglucosaminyltransferase)

The same reaction in each source database:
- Rhea 12941: an N(4)-{beta-D-GlcNAc-(1->2)-alpha-D-Man-(1->3)-[alpha-D-Man-(1->6)]-beta-D-Man-(1->4)-beta-D-GlcNAc-(1->4)-beta-D-GlcNAc}-L-asparaginyl-[protein] + UDP-N-acetyl-alpha-D-glucosamine = N(4)-{beta-D-GlcNAc-(1->2)-alpha-D-Man-(1->3)-[beta-D-GlcNAc-(1->2)-alpha-D-Man-(1->6)]-beta-D-Man-(1->4)-beta-D-GlcNAc-(1->4)-beta-D-GlcNAc}-L-asparaginyl-[protein] + UDP + H(+)
